Complex: ITGA2-ITGB1 complex
Species: Homo sapiens
Database: CORUM
Synonyms: alpha2-beta1 integrin complex
Functions: cell adhesion; integrin complex
Cell line: fibroblasts GM334 cells
Purification: coimmunoprecipitation
Reference: PMID 3546305

Subunits (2):
- ITGB1 (integrin subunit beta 1): Integrin beta-1
- ITGA2 (integrin subunit alpha 2): Integrin alpha-2
